Particulate Matter (part 15 of 42)
Mus musculus, Comparative Toxicogenomics Database, MeSH D052638

- [Particulate Matter results in increased abundance of Nitrates] which results in increased expression of HNRNPH1 mRNA (PMID 35964746)
- [Particulate Matter results in increased abundance of Nitrates] which results in increased expression of HNRNPH2 mRNA (PMID 35964746)
- [Air Pollutants results in increased abundance of Particulate Matter] which results in increased expression of HNRNPM mRNA (PMID 32579111)
- [Particulate Matter results in increased abundance of Nitrates] which results in increased expression of HNRNPM mRNA (PMID 35964746)
- [Particulate Matter results in increased abundance of Nitrates] which results in increased expression of HNRNPUL2 mRNA (PMID 35964746)
- [Air Pollutants results in increased abundance of Particulate Matter] which results in decreased expression of HOOK2 mRNA (PMID 29883952)
- [Vehicle Emissions results in increased abundance of Particulate Matter] which affects the expression of HOXA5 mRNA (PMID 36293318)
- [Vehicle Emissions results in increased abundance of Particulate Matter] which results in increased expression of HPCAL1 mRNA (PMID 34429070)
- [Air Pollutants results in increased abundance of Particulate Matter] which results in decreased expression of HPGD mRNA (PMID 36008994)
- [Air Pollutants results in increased abundance of Particulate Matter] which results in increased expression of HPS4 mRNA (PMID 32579111)
- [Air Pollutants results in increased abundance of Particulate Matter] which results in decreased expression of HPSE mRNA (PMID 36008994)
- [Particulate Matter results in increased abundance of Nitrates] which results in increased expression of HPSE mRNA (PMID 35964746)
- [Vehicle Emissions results in increased abundance of Particulate Matter] which results in increased expression of HR mRNA (PMID 34429070)
- [Air Pollutants results in increased abundance of Particulate Matter] which results in increased expression of HRC mRNA (PMID 32780721)
- [Air Pollutants results in increased abundance of Particulate Matter] which results in decreased expression of HRH2 mRNA (PMID 29883952)
- [Air Pollutants results in increased abundance of Particulate Matter] which results in increased expression of HRH3 mRNA (PMID 32579111)
- [Air Pollutants results in increased abundance of Particulate Matter] which results in increased expression of HS6ST1 mRNA (PMID 32579111)
- [Air Pollutants results in increased abundance of Particulate Matter] which results in increased expression of HS6ST3 mRNA (PMID 29883952)
- [Particulate Matter results in increased abundance of Nitrates] which results in increased expression of HSBP1 mRNA (PMID 35964746)
- [Air Pollutants results in increased abundance of Particulate Matter] which results in increased expression of HSBP1L1 mRNA (PMID 29883952)
- [Air Pollutants results in increased abundance of Particulate Matter] which results in increased expression of HSD11B1 mRNA (PMID 30682754)
- [Particulate Matter results in increased abundance of Nitrates] which results in increased expression of HSD17B14 mRNA (PMID 35964746)
- [Air Pollutants results in increased abundance of Particulate Matter] which results in decreased expression of HSD17B4 mRNA (PMID 36858098)
- [Particulate Matter results in increased abundance of Nitrates] which results in increased expression of HSDL1 mRNA (PMID 35964746)
- [Particulate Matter results in increased abundance of Nitrates] which results in increased expression of HSDL2 mRNA (PMID 35964746)
- [Vehicle Emissions results in increased abundance of Particulate Matter] which results in decreased expression of HSDL2 mRNA (PMID 30975218)
- [Particulate Matter results in increased abundance of Nitrates] which results in increased expression of HSF1 mRNA (PMID 35964746)
- [Particulate Matter results in increased abundance of Nitrates] which results in increased expression of HSH2D mRNA (PMID 35964746)
- [Air Pollutants results in increased abundance of Particulate Matter] which results in increased expression of HSP90AA1 mRNA (PMID 34356074)
- [Particulate Matter results in increased abundance of Nitrates] which results in increased expression of HSP90AA1 mRNA (PMID 35964746)
- [Vehicle Emissions results in increased abundance of Particulate Matter] which results in decreased expression of HSP90AA1 mRNA (PMID 31568751)
- [Vehicle Emissions results in increased abundance of Particulate Matter] which results in increased expression of HSP90AA1 mRNA (PMID 31568751)
- [Particulate Matter results in increased abundance of Nitrates] which results in increased expression of HSP90AB1 mRNA (PMID 35964746)
- [Vehicle Emissions results in increased abundance of Particulate Matter] which results in decreased expression of HSP90B1 mRNA (PMID 31568751)
- [Air Pollutants results in increased abundance of Particulate Matter] which results in increased expression of HSPA1A mRNA (PMID 32579111)
- [Particulate Matter results in increased abundance of Nitrates] which results in increased expression of HSPA1B mRNA (PMID 35964746)
- [Particulate Matter results in increased abundance of Nitrates] which results in increased expression of HSPA4 mRNA (PMID 35964746)
- [Air Pollutants results in increased abundance of Particulate Matter] which results in decreased expression of HSPA5 mRNA (PMID 29883952)
- [Air Pollutants results in increased abundance of Particulate Matter] which results in increased expression of HSPA5 protein (PMID 37263574)
- [Particulate Matter results in increased abundance of Nitrates] which results in increased expression of HSPA5 mRNA (PMID 35964746)
- [Vehicle Emissions results in increased abundance of Particulate Matter] which results in decreased expression of HSPA5 mRNA (PMID 31568751)
- [Vitamin B 6 co-treated with Vitamin B 12 co-treated with Folic Acid] inhibits the reaction [[Air Pollutants results in increased abundance of Particulate Matter] which results in increased expression of HSPA5 protein] (PMID 37263574)
- [Particulate Matter results in increased abundance of Nitrates] which results in increased expression of HSPA8 mRNA (PMID 35964746)
- [Vehicle Emissions results in increased abundance of Particulate Matter] which results in decreased expression of HSPA8 mRNA (PMID 31568751)
- [Particulate Matter results in increased abundance of Nitrates] which results in increased expression of HSPA9 mRNA (PMID 35964746)
- [Particulate Matter results in increased abundance of Nitrates] which results in increased expression of HSPBP1 mRNA (PMID 35964746)
- [Particulate Matter results in increased abundance of Nitrates] which results in increased expression of HSPD1 mRNA (PMID 35964746)
- [Particulate Matter results in increased abundance of Nitrates] which results in increased expression of HSPE1 mRNA (PMID 35964746)
- [Vehicle Emissions results in increased abundance of Particulate Matter] which results in increased expression of HSPG2 mRNA (PMID 36246901)
- [Particulate Matter results in increased abundance of Nitrates] which results in increased expression of HTATSF1 mRNA (PMID 35964746)
- [Vehicle Emissions results in increased abundance of Particulate Matter] which results in decreased expression of HTR1B mRNA (PMID 38056096)
- [Vehicle Emissions results in increased abundance of Particulate Matter] which results in decreased expression of HTR2A mRNA (PMID 38056096)
- [Vehicle Emissions results in increased abundance of Particulate Matter] which results in decreased expression of HTR2C mRNA (PMID 38056096)
- [Vehicle Emissions results in increased abundance of Particulate Matter] which results in decreased expression of HTR3A mRNA (PMID 38056096)
- [Vehicle Emissions results in increased abundance of Particulate Matter] which results in decreased expression of HTR4 mRNA (PMID 38056096)
- [Vehicle Emissions results in increased abundance of Particulate Matter] which results in decreased expression of HTR7 mRNA (PMID 38056096)
- [Air Pollutants results in increased abundance of Particulate Matter] which results in increased expression of HTT mRNA (PMID 32579111)
- [Air Pollutants results in increased abundance of Particulate Matter] which results in decreased expression of HUNK mRNA (PMID 34356074)
- [Particulate Matter results in increased abundance of Nitrates] which results in increased expression of HVCN1 mRNA (PMID 35964746)
- [HYDIN gene mutant form affects the susceptibility to Particulate Matter] which results in increased expression of HYDIN mRNA (PMID 21222557, 21222557)
- [Particulate Matter results in increased abundance of Nitrates] which results in increased expression of HYOU1 mRNA (PMID 35964746)
- [Particulate Matter results in increased abundance of Nitrates] which results in increased expression of IAH1 mRNA (PMID 35964746)
- [Air Pollutants results in increased abundance of Particulate Matter] which results in increased expression of IARS1 mRNA (PMID 34356074)
- [Particulate Matter results in increased abundance of Nitrates] which results in increased expression of IARS1 mRNA (PMID 35964746)
- [Air Pollutants results in increased abundance of Particulate Matter] which results in increased expression of IBA57 mRNA (PMID 32579111)
- [Air Pollutants results in increased abundance of Particulate Matter] which results in increased expression of ICA1 mRNA (PMID 29883952)
- Acetylcysteine inhibits the reaction [Particulate Matter results in increased expression of and results in increased secretion of ICAM1 protein] (PMID 29329563)
- [Air Pollutants results in increased abundance of Particulate Matter] which results in increased expression of ICAM1 mRNA (PMID 35247710, 36008994)
- IL6 gene mutant form inhibits the reaction [Particulate Matter results in increased expression of and results in increased secretion of ICAM1 protein] (PMID 29329563)
- [lipopolysaccharide, E coli O55-B5 co-treated with Particulate Matter] results in increased expression of ICAM1 mRNA (PMID 15522845)
- Particulate Matter analog inhibits the reaction [Lipopolysaccharides results in increased expression of ICAM1 protein] (PMID 16890772)
- Particulate Matter promotes the reaction [lipopolysaccharide, E coli O55-B5 results in increased expression of ICAM1 protein] (PMID 11991888)
- Particulate Matter results in increased expression of and results in increased secretion of ICAM1 protein (PMID 29329563)
- [Smoke results in increased abundance of Particulate Matter] which results in increased expression of ICAM1 protein (PMID 34865172)
- TLR3 protein affects the reaction [[Air Pollutants results in increased abundance of Particulate Matter] which results in increased expression of ICAM1 mRNA] (PMID 35247710)
- [Air Pollutants results in increased abundance of Particulate Matter] which results in decreased expression of ICAM2 mRNA (PMID 29883952)
- [Particulate Matter results in increased abundance of Nitrates] which results in increased expression of ICAM2 mRNA (PMID 35964746)
- [Air Pollutants results in increased abundance of Particulate Matter] which results in increased expression of ICAM5 mRNA (PMID 32579111)
- [Particulate Matter results in increased abundance of Nitrates] which results in increased expression of ICE1 mRNA (PMID 35964746)
- [Air Pollutants results in increased abundance of Particulate Matter] which results in increased expression of ICMT mRNA (PMID 32579111)
- [Air Pollutants results in increased abundance of Particulate Matter] which results in increased expression of ICOSL mRNA (PMID 36008994)
- [Particulate Matter results in increased abundance of Nitrates] which results in increased expression of ICOSL mRNA (PMID 35964746)
- [Air Pollutants results in increased abundance of Particulate Matter] which results in increased expression of ID1 mRNA (PMID 33241196, 36008994)
- [Particulate Matter results in increased abundance of Nitrates] which results in increased expression of ID3 mRNA (PMID 35964746)
- [Vehicle Emissions results in increased abundance of Particulate Matter] which results in decreased expression of ID3 mRNA (PMID 31568751)
- [Particulate Matter results in increased abundance of Nitrates] which results in increased expression of IDH3A mRNA (PMID 35964746)
- [Particulate Matter results in increased abundance of Nitrates] which results in increased expression of IDH3B mRNA (PMID 35964746)
- [Air Pollutants results in increased abundance of Particulate Matter] which results in decreased expression of IDI1 mRNA (PMID 29883952, 32780721)
- [Air Pollutants results in increased abundance of Particulate Matter] which results in increased expression of IDI1 mRNA (PMID 32579111)
- [Particulate Matter results in increased abundance of Nitrates] which results in increased expression of IDNK mRNA (PMID 35964746)
- [Air Pollutants results in increased abundance of Particulate Matter] which results in increased expression of IER3 mRNA (PMID 30682754)
- [Particulate Matter results in increased abundance of Nitrates] which results in increased expression of IER3IP1 mRNA (PMID 35964746)
- [Particulate Matter results in increased abundance of Nitrates] which results in increased expression of IER5 mRNA (PMID 35964746)
- [Air Pollutants results in increased abundance of Particulate Matter] which results in decreased expression of IFFO1 mRNA (PMID 29883952)
- [Air Pollutants results in increased abundance of Particulate Matter] which results in increased expression of IFFO2 mRNA (PMID 32579111)
- [Air Pollutants results in increased abundance of Particulate Matter] which results in increased expression of IFI202B mRNA (PMID 36008994)
- [Air Pollutants results in increased abundance of Particulate Matter] which results in increased expression of IFI203 mRNA (PMID 36008994)
- [Air Pollutants results in increased abundance of Particulate Matter] which results in increased expression of IFI204 mRNA (PMID 36008994)
- [Air Pollutants results in increased abundance of Particulate Matter] which results in increased expression of IFI205 mRNA (PMID 36008994)
- [Air Pollutants results in increased abundance of Particulate Matter] which results in increased expression of IFI209 mRNA (PMID 36008994)
- [Particulate Matter results in increased abundance of Nitrates] which results in increased expression of IFI209 mRNA (PMID 35964746)
- [Air Pollutants results in increased abundance of Particulate Matter] which results in increased expression of IFI211 mRNA (PMID 36008994)
- [Air Pollutants results in increased abundance of Particulate Matter] which results in decreased expression of IFI27L2A mRNA (PMID 36008994)
- [Particulate Matter results in increased abundance of Nitrates] which results in increased expression of IFI30 mRNA (PMID 35964746)
- [Air Pollutants results in increased abundance of Particulate Matter] which results in decreased expression of IFI44L mRNA (PMID 36008994)
- [lipopolysaccharide, E coli O55-B5 co-treated with Particulate Matter] results in increased expression of IFI47 mRNA (PMID 15522845)
- [Air Pollutants results in increased abundance of Particulate Matter] which results in increased expression of IFIH1 mRNA (PMID 36008994)
- [Air Pollutants results in increased abundance of Particulate Matter] which results in increased expression of IFIT1 mRNA (PMID 36008994)
- [Air Pollutants results in increased abundance of Particulate Matter] which results in increased expression of IFIT2 mRNA (PMID 36008994)
- [Particulate Matter results in increased abundance of Nitrates] which results in increased expression of IFIT2 mRNA (PMID 35964746)
- [Particulate Matter co-treated with Antigens, Dermatophagoides] results in increased expression of IFITM3 mRNA (PMID 34051097)
- [Air Pollutants results in increased abundance of Particulate Matter] which results in increased expression of IFNAR2 mRNA (PMID 30682754)
- [Air Pollutants results in increased abundance of Particulate Matter] which results in decreased expression of IFNG mRNA (PMID 32780721)
- [Air Pollutants results in increased abundance of Particulate Matter] which results in decreased expression of IFNG protein (PMID 29621558)
- [Air Pollutants results in increased abundance of Particulate Matter] which results in increased expression of IFNG protein (PMID 24886175, 32004873)
- [[Coal results in increased abundance of Particulate Matter] which co-treated with OVA protein] results in decreased expression of and results in decreased secretion of IFNG protein (PMID 30713661)
- [[Coal results in increased abundance of Particulate Matter] which co-treated with OVA protein] results in increased expression of IFNG mRNA (PMID 30713661)
- Particulate Matter analog promotes the reaction [Picryl Chloride results in increased expression of IFNG] (PMID 23817207)
- [Particulate Matter co-treated with Ovalbumin] results in decreased expression of IFNG mRNA (PMID 30969813)
- [Particulate Matter co-treated with Ovalbumin] results in decreased expression of IFNG protein (PMID 30969813)
- Particulate Matter inhibits the reaction [Lipopolysaccharides results in increased expression of IFNG mRNA] (PMID 15004186)
- Particulate Matter inhibits the reaction [Lipopolysaccharides results in increased expression of IFNG protein] (PMID 15004186)
- Particulate Matter promotes the reaction [[ovalbumin-alum co-treated with Ovalbumin] results in increased methylation of IFNG promoter] (PMID 30481581)
- Particulate Matter results in increased expression of and results in increased secretion of IFNG protein (PMID 29107863)
- [Vehicle Emissions results in increased abundance of Particulate Matter] which results in decreased expression of IFNG protein (PMID 25848680)
- [[Vehicle Emissions results in increased abundance of Particulate Matter] which results in increased susceptibility to OVAL protein] which results in increased secretion of IFNG protein (PMID 24365139)
- [Air Pollutants results in increased abundance of Particulate Matter] which results in decreased expression of IFRD1 mRNA (PMID 32780721)
- [Particulate Matter results in increased abundance of Nitrates] which results in increased expression of IFT27 mRNA (PMID 35964746)
- [Air Pollutants results in increased abundance of Particulate Matter] which results in increased expression of IFT56 mRNA (PMID 29883952)
- [Air Pollutants results in increased abundance of Particulate Matter] which results in increased expression of IFTAP mRNA (PMID 32579111)
- [Air Pollutants results in increased abundance of Particulate Matter] which results in increased expression of IGBP1 mRNA (PMID 32579111)
- [Air Pollutants results in increased abundance of Particulate Matter] which results in increased expression of IGF1 mRNA (PMID 34416640)
- [Vehicle Emissions results in increased abundance of Particulate Matter] which results in decreased expression of IGF1 mRNA (PMID 36246901)
- [Soot results in increased abundance of Particulate Matter] which results in increased expression of IGF1R mRNA (PMID 37981204)
- [Air Pollutants results in increased abundance of Particulate Matter] which affects the expression of IGFALS mRNA (PMID 32636363)
- [Air Pollutants results in increased abundance of Particulate Matter] which results in decreased expression of IGFBP3 mRNA (PMID 34416640)
- [Air Pollutants results in increased abundance of Particulate Matter] which results in increased expression of IGFN1 mRNA (PMID 32579111)
- [Particulate Matter results in increased abundance of Nitrates] which results in increased expression of IGHD mRNA (PMID 35964746)
- [Particulate Matter results in increased abundance of Nitrates] which results in increased expression of IGHJ4 mRNA (PMID 35964746)
- [Air Pollutants results in increased abundance of Particulate Matter] which results in decreased expression of IGHM mRNA (PMID 36008994)
- [Particulate Matter results in increased abundance of Nitrates] which results in increased expression of IGHM mRNA (PMID 35964746)
- [Air Pollutants results in increased abundance of Particulate Matter] which results in increased expression of IGHMBP2 mRNA (PMID 32579111)
- [Particulate Matter results in increased abundance of Nitrates] which results in increased expression of IGHV10-1 mRNA (PMID 35964746)
- [Particulate Matter results in increased abundance of Nitrates] which results in increased expression of IGHV13-2 mRNA (PMID 35964746)
- [Particulate Matter results in increased abundance of Nitrates] which results in increased expression of IGHV14-2 mRNA (PMID 35964746)
- [Particulate Matter results in increased abundance of Nitrates] which results in increased expression of IGHV14-3 mRNA (PMID 35964746)
- [Particulate Matter results in increased abundance of Nitrates] which results in increased expression of IGHV14-4 mRNA (PMID 35964746)
- [Particulate Matter results in increased abundance of Nitrates] which results in increased expression of IGHV1-53 mRNA (PMID 35964746)
- [Particulate Matter results in increased abundance of Nitrates] which results in increased expression of IGHV1-55 mRNA (PMID 35964746)
- [Particulate Matter results in increased abundance of Nitrates] which results in increased expression of IGHV1-58 mRNA (PMID 35964746)
- [Particulate Matter results in increased abundance of Nitrates] which results in increased expression of IGHV1-64 mRNA (PMID 35964746)
- [Particulate Matter results in increased abundance of Nitrates] which results in increased expression of IGHV1-69 mRNA (PMID 35964746)
- [Particulate Matter results in increased abundance of Nitrates] which results in increased expression of IGHV1-74 mRNA (PMID 35964746)
- [Particulate Matter results in increased abundance of Nitrates] which results in increased expression of IGHV1-78 mRNA (PMID 35964746)
- [Particulate Matter results in increased abundance of Nitrates] which results in increased expression of IGHV1-82 mRNA (PMID 35964746)
- [Air Pollutants results in increased abundance of Particulate Matter] which results in decreased expression of IGHV1-9 mRNA (PMID 29883952)
- [Particulate Matter results in increased abundance of Nitrates] which results in increased expression of IGHV2-2 mRNA (PMID 35964746)
- [Particulate Matter results in increased abundance of Nitrates] which results in increased expression of IGHV9-1 mRNA (PMID 35964746)
- [Particulate Matter results in increased abundance of Nitrates] which results in increased expression of IGHV9-3 mRNA (PMID 35964746)
- [Air Pollutants results in increased abundance of Particulate Matter] which results in increased expression of IGIP mRNA (PMID 32579111)
- [Particulate Matter results in increased abundance of Nitrates] which results in increased expression of IGKC mRNA (PMID 35964746)
- [Particulate Matter results in increased abundance of Nitrates] which results in increased expression of IGKJ2 mRNA (PMID 35964746)
- [Particulate Matter results in increased abundance of Nitrates] which results in increased expression of IGKJ3 mRNA (PMID 35964746)
- [Particulate Matter results in increased abundance of Nitrates] which results in increased expression of IGKJ4 mRNA (PMID 35964746)
- [Particulate Matter results in increased abundance of Nitrates] which results in increased expression of IGKJ5 mRNA (PMID 35964746)
- [Particulate Matter results in increased abundance of Nitrates] which results in increased expression of IGKV10-94 mRNA (PMID 35964746)
- [Particulate Matter results in increased abundance of Nitrates] which results in increased expression of IGKV10-96 mRNA (PMID 35964746)
- [Particulate Matter results in increased abundance of Nitrates] which results in increased expression of IGKV1-110 mRNA (PMID 35964746)
- [Particulate Matter results in increased abundance of Nitrates] which results in increased expression of IGKV1-117 mRNA (PMID 35964746)
- [Air Pollutants results in increased abundance of Particulate Matter] which results in decreased expression of IGKV1-132 mRNA (PMID 29883952)
- [Particulate Matter results in increased abundance of Nitrates] which results in increased expression of IGKV1-135 mRNA (PMID 35964746)
- [Particulate Matter results in increased abundance of Nitrates] which results in increased expression of IGKV12-41 mRNA (PMID 35964746)
- [Particulate Matter results in increased abundance of Nitrates] which results in increased expression of IGKV12-44 mRNA (PMID 35964746)
- [Particulate Matter results in increased abundance of Nitrates] which results in increased expression of IGKV12-46 mRNA (PMID 35964746)
- [Particulate Matter results in increased abundance of Nitrates] which results in increased expression of IGKV12-89 mRNA (PMID 35964746)
- [Particulate Matter results in increased abundance of Nitrates] which results in increased expression of IGKV13-84 mRNA (PMID 35964746)
- [Particulate Matter results in increased abundance of Nitrates] which results in increased expression of IGKV14-100 mRNA (PMID 35964746)
- [Particulate Matter results in increased abundance of Nitrates] which results in increased expression of IGKV14-111 mRNA (PMID 35964746)
- [Particulate Matter results in increased abundance of Nitrates] which results in increased expression of IGKV14-126 mRNA (PMID 35964746)
- [Particulate Matter results in increased abundance of Nitrates] which results in increased expression of IGKV14-130 mRNA (PMID 35964746)
- [Particulate Matter results in increased abundance of Nitrates] which results in increased expression of IGKV15-103 mRNA (PMID 35964746)
- [Particulate Matter results in increased abundance of Nitrates] which results in increased expression of IGKV16-104 mRNA (PMID 35964746)
- [Particulate Matter results in increased abundance of Nitrates] which results in increased expression of IGKV17-121 mRNA (PMID 35964746)
- [Particulate Matter results in increased abundance of Nitrates] which results in increased expression of IGKV17-127 mRNA (PMID 35964746)
- [Particulate Matter results in increased abundance of Nitrates] which results in increased expression of IGKV2-109 mRNA (PMID 35964746)
- [Particulate Matter results in increased abundance of Nitrates] which results in increased expression of IGKV2-112 mRNA (PMID 35964746)
- [Particulate Matter results in increased abundance of Nitrates] which results in increased expression of IGKV3-1 mRNA (PMID 35964746)
- [Particulate Matter results in increased abundance of Nitrates] which results in increased expression of IGKV3-10 mRNA (PMID 35964746)
- [Particulate Matter results in increased abundance of Nitrates] which results in increased expression of IGKV3-12 mRNA (PMID 35964746)
- [Particulate Matter results in increased abundance of Nitrates] which results in increased expression of IGKV3-2 mRNA (PMID 35964746)
- [Particulate Matter results in increased abundance of Nitrates] which results in increased expression of IGKV3-4 mRNA (PMID 35964746)
- [Particulate Matter results in increased abundance of Nitrates] which results in increased expression of IGKV3-5 mRNA (PMID 35964746)
- [Particulate Matter results in increased abundance of Nitrates] which results in increased expression of IGKV3-7 mRNA (PMID 35964746)
- [Particulate Matter results in increased abundance of Nitrates] which results in increased expression of IGKV4-50 mRNA (PMID 35964746)
- [Particulate Matter results in increased abundance of Nitrates] which results in increased expression of IGKV4-53 mRNA (PMID 35964746)
- [Particulate Matter results in increased abundance of Nitrates] which results in increased expression of IGKV4-55 mRNA (PMID 35964746)
- [Particulate Matter results in increased abundance of Nitrates] which results in increased expression of IGKV4-57 mRNA (PMID 35964746)
- [Particulate Matter results in increased abundance of Nitrates] which results in increased expression of IGKV4-57-1 mRNA (PMID 35964746)
- [Particulate Matter results in increased abundance of Nitrates] which results in increased expression of IGKV4-59 mRNA (PMID 35964746)
- [Particulate Matter results in increased abundance of Nitrates] which results in increased expression of IGKV4-61 mRNA (PMID 35964746)
- [Particulate Matter results in increased abundance of Nitrates] which results in increased expression of IGKV4-63 mRNA (PMID 35964746)
- [Particulate Matter results in increased abundance of Nitrates] which results in increased expression of IGKV4-68 mRNA (PMID 35964746)
- [Particulate Matter results in increased abundance of Nitrates] which results in increased expression of IGKV4-72 mRNA (PMID 35964746)
- [Particulate Matter results in increased abundance of Nitrates] which results in increased expression of IGKV4-73 mRNA (PMID 35964746)
- [Particulate Matter results in increased abundance of Nitrates] which results in increased expression of IGKV4-80 mRNA (PMID 35964746)
- [Particulate Matter results in increased abundance of Nitrates] which results in increased expression of IGKV4-90 mRNA (PMID 35964746)
- [Particulate Matter results in increased abundance of Nitrates] which results in increased expression of IGKV4-92 mRNA (PMID 35964746)
- [Particulate Matter results in increased abundance of Nitrates] which results in increased expression of IGKV5-39 mRNA (PMID 35964746)
- [Particulate Matter results in increased abundance of Nitrates] which results in increased expression of IGKV5-43 mRNA (PMID 35964746)
- [Particulate Matter results in increased abundance of Nitrates] which results in increased expression of IGKV5-45 mRNA (PMID 35964746)
- [Particulate Matter results in increased abundance of Nitrates] which results in increased expression of IGKV5-48 mRNA (PMID 35964746)
- [Particulate Matter results in increased abundance of Nitrates] which results in increased expression of IGKV6-13 mRNA (PMID 35964746)
- [Particulate Matter results in increased abundance of Nitrates] which results in increased expression of IGKV6-14 mRNA (PMID 35964746)
